Nogales2020 - Genome-scale metabolic network of Pseudomonas putida (iJN1462) (BioModels BIOMD0000001093): Methane metabolism
Organism: Pseudomonas putida
18 reactions and 29 genes.
The model assigns no subsystems; reactions are grouped by the KEGG pathway of their KEGG reaction, so a group may be only a fragment of its pathway.

- Acetate + ATP + CoA => Acetyl-CoA + AMP + Diphosphate in the cytosol. Acetyl-CoA synthetase (EC 6.2.1.1), encoded by acsA-I or acsA-II or aacs. Rhea 23179, 23178; KEGG R00235; MetaNetX MNXR95413.
- Acetyl-CoA + Phosphate <=> Acetyl phosphate + CoA in the cytosol. Phosphotransacetylase (EC 2.3.1.8), encoded by pta. Rhea 19521, 19523; KEGG R00230; MetaNetX MNXR103319.
- D-Glycerate 2-phosphate <=> H2O + Phosphoenolpyruvate in the cytosol. Enolase (EC 4.2.1.11), encoded by eno. Rhea 10166, 10165; KEGG R00658; MetaNetX MNXR97932.
- CO2 + H2O + Phosphoenolpyruvate => H+ + Oxaloacetate + Phosphate in the cytosol. Phosphoenolpyruvate carboxylase (EC 4.1.1.31), encoded by ppc. Rhea 23073, 23072; KEGG R00345; MetaNetX MNXR103096.
- L-Malate + NAD+ <=> H+ + NADH + Oxaloacetate in the cytosol. Malate dehydrogenase (EC 1.1.1.37, 1.1.1.299), encoded by mdh. Rhea 21432, 21433; KEGG R00342; MetaNetX MNXR101439.
- D-Fructose 1,6-bisphosphate <=> Dihydroxyacetone phosphate + Glyceraldehyde 3-phosphate in the cytosol. Fructose-bisphosphate aldolase (EC 4.1.2.13), encoded by fba. Rhea 14729, 14732; KEGG R01068; MetaNetX MNXR99459.
- H+ + Hydroxypyruvate + NADH <=> (R)-Glycerate + NAD+ in the cytosol. Hydroxypyruvate reductase (NADH) (EC 1.1.1.26, 1.1.1.29, 1.1.1.81), encoded by hprA. Rhea 17906, 17907; KEGG R01388; MetaNetX MNXR100325.
- D-Glycerate 2-phosphate <=> 3-Phospho-D-glycerate in the cytosol. Phosphoglycerate mutase (EC 5.4.2.1, 5.4.2.11, 5.4.2.12), encoded by gpmI. Rhea 15902, 15903; KEGG R01518; MetaNetX MNXR102547.
- 3-Phospho-D-glycerate + NAD+ => 3-Phosphohydroxypyruvate + H+ + NADH in the cytosol. Phosphoglycerate dehydrogenase (EC 1.1.1.95), encoded by serA. Rhea 12644, 12643; KEGG R01513; MetaNetX MNXR102527.
- 3-Phosphohydroxypyruvate + L-Glutamate => 2-Oxoglutarate + O-Phospho-L-serine in the cytosol. Phosphoserine transaminase (EC 2.6.1.52), encoded by serC. Rhea 14331, 14329; KEGG R04173; MetaNetX MNXR103225.
- H2O + O-Phospho-L-serine => Phosphate + L-Serine in the cytosol. Phosphoserine phosphatase (L-serine) (EC 3.1.3.3), encoded by serB. Rhea 21208, 21211; KEGG R00582; MetaNetX MNXR103260.
- L-Serine + 5,6,7,8-Tetrahydrofolate => Glycine + H2O + 5,10-Methylenetetrahydrofolate in the cytosol. Glycine hydroxymethyltransferase, reversible (EC 2.1.2.1), encoded by glyA-II or glyA-I. Rhea 15481, 15483; KEGG R00945; MetaNetX MNXR100142.
- ATP + H2O + Pyruvate => AMP + 2 H+ + Phosphoenolpyruvate + Phosphate in the cytosol. Phosphoenolpyruvate synthase (EC 2.7.9.2), encoded by ppsA. Rhea 11364, 11367; KEGG R00199; MetaNetX MNXR103140.
- Formaldehyde + H2O + NAD+ => Formate + 2 H+ + NADH in the cytosol. Aldehyde dehydrogenase  formaldehyde  NAD (EC 1.2.1.46), encoded by fdhA or ybdR. Rhea 16426, 16425; KEGG R00604; MetaNetX MNXR95732.
- Formate + NAD+ => CO2 + NADH in the cytosol. Formate dehydrogenase (EC 1.2.1.2), encoded by (PP_2183 and PP_2184 and PP_2185 and PP_2186) or (fdoG and fdoH and fdoI and fdhE). Rhea 15988, 15987; KEGG R00519; MetaNetX MNXR99475.
- Hydroxymethylglutathione + NAD+ <=> S-Formylglutathione + H+ + NADH in the cytosol. Formaldehyde dehydrogenase (EC 1.1.1.284), encoded by frmA. Rhea 19985, 19987; KEGG R06983; MetaNetX MNXR99237.
- S-Formylglutathione + H2O => Formate + Reduced glutathione + H+ in the cytosol. S-Formylglutathione hydralase (EC 3.1.2.12), encoded by frmC. Rhea 14963, 14964; KEGG R00527; MetaNetX MNXR104357.
- Formaldehyde + Reduced glutathione <=> Hydroxymethylglutathione in the cytosol. Formaldehyde glutathione ligase (spontaneous) (EC 4.4.1.22), encoded by PP_s0001. Rhea 22488, 22490; KEGG R06982; MetaNetX MNXR99239.

Genes: acsA-I, acsA-II, aacs, eno, frmA, PP_s0001, fba, PP_2183, PP_2184, PP_2185, PP_2186, fdoG, fdoH, fdoI, fdhE, glyA-II, glyA-I, hprA, mdh, serA, gpmI, ppc, ppsA, serC, serB, pta, frmC, fdhA, ybdR